MNXR137609: acyl-[acyl-carrier-protein] synthetase

Reaction: diphosphate (MNXM11) + AMP (MNXM728294) + Iso-C16:0 ACP (MNXM8752) = fa6 (MNXM3273) + ATP (MNXM3) + ACP (MNXM740696)
Not balanced or not checked.

The same reaction in each source database:
- ModelSEED rxn13652 (acyl-[acyl-carrier-protein] synthetase; AACPS12): ATP + fa6 + ACP = PPi + AMP + Iso-C16:0 ACP
